Liu2017 - Dynamics of Avian Influenza with Allee Growth Effect (BioModels BIOMD0000000709)

Organism: Aves; Homo sapiens
Publication: PMID 27887851
Annotated as: EFO:0005222

Compartments: Human Population (size 1) ; Avian population (size 1) 

Species
- Susceptible Avian (S_a): symbol S_a; in Avian population; initial 100000
- Infected Avian (I_a): symbol I_a; in Avian population; initial 1000
- Susceptible Human (S_h): symbol S_h; in Human Population; initial 1e+06
- Infected Human (I_h): symbol I_h; in Human Population; initial 0
- Recovered Human (R_h): symbol R_h; in Human Population; initial 0; NCIT:C49498

Reactions
1. Allee effect growth of Susceptible Avian: (nothing) => Susceptible Avian (S_a)
   rate = Avian_population * Function_for_Reaction_1(r_a, S_a, M_a, m_a)
2. Infection of Susceptible Avian: Susceptible Avian (S_a) => Infected Avian (I_a)
   rate = Avian_population * Function_for_Reaction_2(beta_a, S_a, I_a)
   NCIT:C128320
3. Natural death of Infected Avian: Infected Avian (I_a) => (nothing)
   rate = Avian_population * mu_a * I_a
4. Disease related death of Infected Avian: Infected Avian (I_a) => (nothing)
   rate = Avian_population * delta_a * I_a
5. Population growth of Susceptible Human: (nothing) => Susceptible Human (S_h)
   rate = compartment * Constant_flux__irreversible(pi_h)
6. Infection of Susceptible Human: Susceptible Human (S_h) => Infected Human (I_h)
   modifier: Infected Avian (I_a) (raises the rate)
   rate = Function_for_Reaction_6(beta_h, I_a, S_h)
   NCIT:C128320
7. Natural death of susceptible Human: Susceptible Human (S_h) => (nothing)
   rate = compartment * mu_h * S_h
8. Natural death of Infected Human: Infected Human (I_h) => (nothing)
   rate = compartment * mu_h * I_h
9. Disease related death of Infected human: Infected Human (I_h) => (nothing)
   rate = compartment * delta_h * I_h
10. Recovery of infected human: Infected Human (I_h) => Recovered Human (R_h)
   rate = compartment * gamma * I_h
11. Natural death of recovered human: Recovered Human (R_h) => (nothing)
   rate = compartment * mu_h * R_h

Functions
- Constant_flux__irreversible(v) = v
- Function_for_Reaction_1(r_a, S_a, M_a, m_a) = r_a * S_a * (1 - S_a / M_a) * (S_a / m_a - 1)
- Function_for_Reaction_2(beta_a, S_a, I_a) = beta_a * S_a * I_a
- Function_for_Reaction_6(beta_h, I_a, S_h) = beta_h * I_a * S_h

Parameters
r_a = 0.005; K_a = 50000; beta_a = 1.8e-08; mu_a = 0.00034246; delta_a = 0.0004; pi_h = 30; beta_h = 6e-09; mu_h = 3.91e-05; gamma = 0.1; delta_h = 0.3445; M_a = 50000; m_a = 800